Soluble chemoreceptors

Organism: Bacillus subtilis 168
Source: SubtiWiki functional category

Parent categories: Lifestyles > Exponential and early post-exponential lifestyles > Motility and chemotaxis > Signal transduction in motility and chemotaxis

Genes and their functions:
- hemAT (BSU_10380): movement towards oxygen
   product: haem-based aerotactic transducer
   reaction: required for full expression of the phoD-tatAD-tatCD operon [PMID 23180473]; responsible for attractant response towards phenol and other aromatics at low (micromolar) concentrations [PMID 35007157]
   cofactors: heme
   localization: forms clusters at the cell poles [PMID 21515776]; homogeneous cytoplasmic distribution in chain-forming cells during the logarithmic phase [PMID 23180473]; polar foci in individual cells at later growth stages [PMID 23180473]
- yfmS (BSU_07360): control of chemotaxis
   product: soluble chemotaxis receptor
   localization: forms clusters at the cell poles [PMID 21515776]
